Glyceollin I biosynthetic pathway
Distinct Mechanisms of Biotic and Chemical Elicitors Enable Additive Elicitation of the Anticancer Phytoalexin Glyceollin I. Kelli Farrell, et al. Molecules. 2017 Aug;22(8):1261. PMC6152012, F1

Glyceollin I biosynthetic pathway. In addition to de novo biosynthesis, the constitutively accumulating isoflavone conjugate 6″-O-malonyldaidzin may be hydrolyzed to provide daidzein intermediates for glyceollin I biosynthesis. CHS, chalcone synthase; CHR, chalcone reductase; CHI, chalcone isomerase; IFS, isoflavone synthase; I2′H, isoflavone 2′-hydroxylase; G4DT, glycinol 4-dimethylallyl transferase; G2DT, glycinol 2-dimethylallyl transferase; GLS, glyceollin synthase; UF7GT (UGT88E3) UDP-glucose:isoflavone-7-O-glucosyltransferase; I6″OMT (GmMT7) isoflavone-7-O-glucoside-6″-O-methyltransferase.
